Pathway figure: Contribution of Sox17-induced gene products to the maintenance of the hematopoietic capacity and cluster formation
Paper: Sox17 and Other SoxF-Family Proteins Play Key Roles in the Hematopoiesis of Mouse Embryos. Ikuo Nobuhisa, et al. Cells. 2024 Nov;13(22). PMC11593047, F3
Text mining of the figure suggests these Homo sapiens genes: NOTCH1, ESAM, HES1, SOX17, SOX18, GATA2, GSK3B, RUNX1, SMAD2, SMAD3, TGFBR1, SOX7, GATA1

Caption: Contribution of Sox17-induced gene products to the maintenance of the hematopoietic capacity and cluster formation. In the hemogenic endothelial cells (the lower part of the figure), Sox7 and Sox17 activate the genes encoding endothelial cell marker proteins and Sox18 induces expression of the GATA1 and Scl genes. Moreover, Sox7 inhibits the interaction of Runx1 with its cognate DNA sequence by direct binding of Sox7 to Runx1. In the hemogenic endothelial cells, Sox17 decreases the expression of Runx1 and GATA1, which are essential transcription factors for definitive hematopoiesis, by binding to the Runx1 and GATA2 promoter regions and inhibiting transcription. In the IAHCs (the upper part of the figure), Sox17 directly activates the gene expression of Notch1. Notch intra-cellular domain (NICD), which is an activated form of Notch1, induces the expression of Hes1, and Notch1- and Hes1-induced gene products are involved in the inhibition of differentiation. Adherent molecules VEC and ESAM, which are directly induced by Sox17, have roles in forming cell clusters with hematopoietic capacity. The reduced expression of Sox17 in IAHCs leads to the increased expression of Runx1 and GATA2. The TPO/c-Mpl signaling pathway is required for the proliferation of Sox17-transduced cells. The involvement of the Wnt signaling pathway and the TGF-β signaling pathway in maintaining the hematopoietic capacity of IAHCs by Sox17 is reported. Sox18 target genes in IAHCs have not been identified
